L-histidine biosynthesis in Nostoc sp. (strain PCC 7120 / SAG 25.82 / UTEX 2576)

Class: Amino-acid biosynthesis

Sub-pathway: L-histidine from 5-phospho-alpha-D-ribose 1-diphosphate
Step 1 of 9: ATP phosphoribosyltransferase, gene hisG (alr1965), UniProt Q8YVL0, EC 2.4.2.17
  1-(5-phospho-beta-D-ribosyl)-ATP + diphosphate = 5-phospho-alpha-D-ribose 1-diphosphate + ATP [RHEA:18473]
  Location: Cytoplasm
  Function: Catalyzes the condensation of ATP and 5-phosphoribose 1-diphosphate to form N'-(5'-phosphoribosyl)-ATP (PR-ATP). Has a crucial role in the pathway because the rate of histidine biosynthesis seems to be controlled primarily by regulation of HisG enzymatic activity (By similarity).
Step 1 of 9: ATP phosphoribosyltransferase regulatory subunit, gene hisZ (all2915), UniProt Q8YT12
  Location: Cytoplasm
  Function: Required for the first step of histidine biosynthesis. May allow the feedback regulation of ATP phosphoribosyltransferase activity by histidine (By similarity).
Step 2 of 9: Histidine biosynthesis bifunctional protein HisIE, gene hisI (all3263), UniProt Q8YS28, EC 3.5.4.19, 3.6.1.31
  1-(5-phospho-beta-D-ribosyl)-ATP + H2O = 1-(5-phospho-beta-D-ribosyl)-5'-AMP + diphosphate + H(+) [RHEA:22828]
  1-(5-phospho-beta-D-ribosyl)-5'-AMP + H2O = 1-(5-phospho-beta-D-ribosyl)-5-[(5-phospho-beta-D-ribosylamino)methylideneamino]imidazole-4-carboxamide [RHEA:20049]
  Location: Cytoplasm
Step 3 of 9: Histidine biosynthesis bifunctional protein HisIE, gene hisI (all3263), UniProt Q8YS28, EC 3.5.4.19, 3.6.1.31
  1-(5-phospho-beta-D-ribosyl)-ATP + H2O = 1-(5-phospho-beta-D-ribosyl)-5'-AMP + diphosphate + H(+) [RHEA:22828]
  1-(5-phospho-beta-D-ribosyl)-5'-AMP + H2O = 1-(5-phospho-beta-D-ribosyl)-5-[(5-phospho-beta-D-ribosylamino)methylideneamino]imidazole-4-carboxamide [RHEA:20049]
  Location: Cytoplasm
Step 4 of 9: 1-(5-phosphoribosyl)-5-[(5-phosphoribosylamino)methylideneamino] imidazole-4-carboxamide isomerase, gene hisA (all4506), UniProt Q8YNQ6, EC 5.3.1.16
  1-(5-phospho-beta-D-ribosyl)-5-[(5-phospho-beta-D-ribosylamino)methylideneamino]imidazole-4-carboxamide = 5-[(5-phospho-1-deoxy-D-ribulos-1-ylimino)methylamino]-1-(5-phospho-beta-D-ribosyl)imidazole-4-carboxamide [RHEA:15469]
  Location: Cytoplasm
Step 5 of 9: Imidazole glycerol phosphate synthase subunit HisF, gene hisF (alr2895), UniProt Q8YT31, EC 4.3.2.10
  5-[(5-phospho-1-deoxy-D-ribulos-1-ylimino)methylamino]-1-(5-phospho-beta-D-ribosyl)imidazole-4-carboxamide + L-glutamine = D-erythro-1-(imidazol-4-yl)glycerol 3-phosphate + 5-amino-1-(5-phospho-beta-D-ribosyl)imidazole-4-carboxamide + L-glutamate + H(+) [RHEA:24793]
  Location: Cytoplasm
  Function: IGPS catalyzes the conversion of PRFAR and glutamine to IGP, AICAR and glutamate. The HisF subunit catalyzes the cyclization activity that produces IGP and AICAR from PRFAR using the ammonia provided by the HisH subunit (By similarity).
Step 5 of 9: Imidazole glycerol phosphate synthase subunit HisH, gene hisH (all1368), UniProt Q8YX49, EC 4.3.2.10, 3.5.1.2
  5-[(5-phospho-1-deoxy-D-ribulos-1-ylimino)methylamino]-1-(5-phospho-beta-D-ribosyl)imidazole-4-carboxamide + L-glutamine = D-erythro-1-(imidazol-4-yl)glycerol 3-phosphate + 5-amino-1-(5-phospho-beta-D-ribosyl)imidazole-4-carboxamide + L-glutamate + H(+) [RHEA:24793]
  L-glutamine + H2O = L-glutamate + NH4(+) [RHEA:15889]
  Location: Cytoplasm
  Function: IGPS catalyzes the conversion of PRFAR and glutamine to IGP, AICAR and glutamate. The HisH subunit catalyzes the hydrolysis of glutamine to glutamate and ammonia as part of the synthesis of IGP and AICAR. The resulting ammonia molecule is channeled to the active site of HisF.
  Evidence for the pathway: by sequence model
Step 6 of 9: Imidazoleglycerol-phosphate dehydratase, gene hisB (all4390), UniProt Q05068, EC 4.2.1.19
  D-erythro-1-(imidazol-4-yl)glycerol 3-phosphate = 3-(imidazol-4-yl)-2-oxopropyl phosphate + H2O [RHEA:11040]
  Location: Cytoplasm
  Evidence for the pathway: by sequence model
Step 7 of 9: Histidinol-phosphate aminotransferase 1, gene hisC1 (alr2092), UniProt Q8YV89, EC 2.6.1.9
  L-histidinol phosphate + 2-oxoglutarate = 3-(imidazol-4-yl)-2-oxopropyl phosphate + L-glutamate [RHEA:23744]
  Cofactors: pyridoxal 5'-phosphate
Step 7 of 9: Histidinol-phosphate aminotransferase 2, gene hisC2 (all4966), UniProt Q8YMG7, EC 2.6.1.9
  L-histidinol phosphate + 2-oxoglutarate = 3-(imidazol-4-yl)-2-oxopropyl phosphate + L-glutamate [RHEA:23744]
  Cofactors: pyridoxal 5'-phosphate
Step 9 of 9: Histidinol dehydrogenase 1, gene hisD1 (alr3056), UniProt Q8YSM8, EC 1.1.1.23
  L-histidinol + 2 NAD(+) + H2O = L-histidine + 2 NADH + 3 H(+) [RHEA:20641]
  Cofactors: Zn(2+)
  Function: Catalyzes the sequential NAD-dependent oxidations of L-histidinol to L-histidinaldehyde and then to L-histidine.
Step 9 of 9: Histidinol dehydrogenase 2, gene hisD2 (all1591), UniProt Q8YWL4, EC 1.1.1.23
  L-histidinol + 2 NAD(+) + H2O = L-histidine + 2 NADH + 3 H(+) [RHEA:20641]
  Cofactors: Zn(2+)
  Function: Catalyzes the sequential NAD-dependent oxidations of L-histidinol to L-histidinaldehyde and then to L-histidine.
